Transport systems of one family in the Transporter Classification Database (Putative transport proteins).

Inner membrane signal peptidase complex consisting of Imp1 (190 aas, 0-3 TMSs, P28637), Imp2 (177 aas and 2 TMSs, P46972) and Som1 (74 aas, 0 TMSs, Q05676). See family description for details.
  Example: Imp1, 2, and Som1 of Saccharomyces cerevisiae
  Substrates: protein
  Proteins: IMP1 (P28627) - Mitochondrial inner membrane protease subunit 1 - Saccharomyces cerevisiae (strain ATCC 204508 / S288c) (Baker's yeast) - Mitochondrion inner membrane; IMP2 (P46972) - Mitochondrial inner membrane protease subunit 2 - Saccharomyces cerevisiae (strain ATCC 204508 / S288c) (Baker's yeast) - 1 TMS - Mitochondrion inner membrane / Single-pass membrane protein; SOM1 (Q05676) - Protein SOM1, mitochondrial - Saccharomyces cerevisiae (strain ATCC 204508 / S288c) (Baker's yeast)

Signal peptidase I of 279 aas and 2 N-terminal TMSs.
  Example: Peptidase of Guyparkeria halophila
  Substrates: protein
  Protein: WP_156573833.1 - signal peptidase I - Guyparkeria halophila - 2 TMS

Signal peptidase I, LepB, of 324 aas and 2 or 3 N-terminal TMSs. Cotranslational translocation and folding of the periplasmic domain of LepB has been demonstrated (Sandhu et al. 2021).
  Example: LepB of E. coli
  Substrates: protein
  Protein: lepB (P00803) - Signal peptidase I - Escherichia coli (strain K12) - 2 TMS - Cell inner membrane / Multi-pass membrane protein

Name of this entry: The Eukaryotic Inner Membrane Peptidase Complex (IMPC) Family (TC 9.B.391).